Curated chemical-gene interactions, Comparative Toxicogenomics Database
Organism: Mus musculus

The compound results in increased expression of mRNA:
- Adamts15, Adrb2, Alas1, Atp1b1, C9orf72, Cdkn1a, Cyp2b10, Cyp2c53-ps, Ddit4, Dusp1, Foxo1, Gadd45b, Gdf15, Hspa2, Igfbp1, Il1r1, Itga2, Jun, Lcn2, Mfsd2a, Pim3, Pla2g12a, Plin4, Por, Rapgef4, Rasd1, Rgs16, Rhobtb1, Sgk1, Slc25a51, Slc38a2, Tat, Tgfb3, Tnfrsf1b (PMID 38636494)

The compound results in decreased expression of mRNA:
- Arrdc3, Cd180, Cish, Cldn5, Cxcl1, Dclk3, Depdc7, Ihh, Inhbe, Irf1, Lhfpl2, Osgin1 (PMID 38636494)

The compound results in increased cleavage of protein:
- Casp3 (PMID 38636494)

Interactions in context:
- Mifepristone inhibits the reaction [the compound results in increased cleavage of CASP3 protein] (PMID 38636494)
- the compound results in increased expression of and results in increased secretion of GDF15 protein (PMID 38636494)
- Mifepristone inhibits the reaction [the compound results in increased secretion of and results in increased activity of GPT protein] (PMID 38636494)
- the compound results in increased secretion of and results in increased activity of GPT protein (PMID 38636494)
- the compound results in increased expression of and results in increased secretion of IGFBP1 protein (PMID 38636494)

Effects on cell and tissue processes:
- Mifepristone inhibits the reaction [the compound results in increased activation of cysteine-type endopeptidase activity involved in apoptotic process], in Lymph Nodes, Thymus Gland, Spleen (PMID 38636494)
- the compound results in increased activation of cysteine-type endopeptidase activity involved in apoptotic process, in Lymph Nodes, Thymus Gland, Spleen (PMID 38636494)
- [the compound results in increased positive regulation of corticosterone secretion] which results in increased secretion of Corticosterone, in Serum, Liver, Spleen (PMID 38636494)
- Mifepristone inhibits the reaction [the compound results in increased positive regulation of cysteine-type endopeptidase activity involved in apoptotic process], in Lymph Nodes, Thymus Gland, Spleen (PMID 38636494)
- the compound results in increased positive regulation of cysteine-type endopeptidase activity involved in apoptotic process, in Lymph Nodes, Thymus Gland, Spleen (PMID 38636494)

Compound: Nevirapine (MeSH D019829)
